Reaction pattern (SMIRKS) and its reactant and product patterns
[#7:4][C:2]#[N:1]
[#7:1]([H])([H])-[#6:2](-[#7:4])=O

Rule Cyanamide > Urea derivative: [#7:4][C:2]#[N:1]>>[#7:1]([H])([H])-[#6:2](-[#7:4])=O